Pathway figure: Phosphoinositide kinase specific genetic interactions
Paper: Synthetic Genetic Array Analysis of the PtdIns 4-kinase Pik1p Identifies Components in a Golgi-specific Ypt31/rab-GTPase Signaling Pathway. Vicki A. Sciorra, et al. Mol Biol Cell. 2005 Feb;16(2):776-793. PMC545911, F1
Possible Homo sapiens genes, matched automatically to the figure's text: ARF1, ARL1, VPS51, SYS1, VPS41

Caption: Phosphoinositide kinase specific genetic interactions. (A) Schematic of genes identified by SGA involved in membrane trafficking with known genetic interactions (synthetic sick or lethal). (B) Genetic interactions of four trafficking genes obtained from SGA (drs2Δ, ypt31Δ, kre11Δ, and trs33Δ) were analyzed in pik1-139ts, pik1–83ts, stt4ts, and mss4ts. Tetrads were isolated at 26°C and the growth of the double mutants was assessed at 26°C. +/-; reduced growth, ++; similar to growth of single mutants. Temperature at which lethality is observed is given in parentheses.
